Reaction: L-asparagine + L-proline + L-cysteine = Prolyl-Asparaginyl-Cysteine + 2 H2O
Mass and charge balanced.
Compounds:
- L-asparagine (MNXM1107821; chebi:58048), C4H8N2O3, charge 0, SMILES NC(=O)C[C@H]([NH3+])C(=O)[O-]
- L-proline (MNXM114; chebi:60039), C5H9NO2, charge 0, SMILES O=C([O-])[C@@H]1CCC[NH2+]1
- L-cysteine (MNXM738068; chebi:35235), C3H7NO2S, charge 0, SMILES [NH3+][C@@H](CS)C(=O)[O-]
- Prolyl-Asparaginyl-Cysteine (MNXM744850; biggM:proasncys), C12H20N4O5S, charge 0, SMILES NC(=O)C[C@H](NC(=O)C1CCCN1)C(=O)N[C@H](CS)C(=O)O
- H2O (WATER; mnx:WATER), H2O, charge 0, SMILES [H]O[H]

The same reaction in each source database:
- BiGG: L-Asparagine + L-Cysteine + L-Proline = 2 H2O H2O + Prolyl-Asparaginyl-Cysteine
- VMH: 2 Water + Prolyl-Asparaginyl-Cysteine => L-asparagine + L-cysteine + L-proline

Names: Metabolism (Formation/Degradation) of ProAsnCys

Source identifiers: BiGG PROASNCYSr, VMH PROASNCYSr
MetaNetX MNXR162330
